Reactions and enzymes of one metabolic pathway
- no enzyme assigned: chlorophyllide a + dioxygen = dinoflagellate luciferin + Mg2+
   note: It has been suggested that |FRAME: CPD-13067| is formed from |FRAME: CHLOROPHYLL-A| by photooxidation of the C1-C20 bond following C20 methoxylation |CITS: [11668566]|. The exact mechanism is not known, and the reaction as shown can not be balanced.; natural substrates
   ids: MetaCyc RXN-18837
- dinoflagellate luciferase (EC 1.13.12.18): dinoflagellate luciferin + O2 = oxidized dinoflagellate luciferin + H2O + hnu
   note: natural substrates, generic
   ids: MetaCyc RXN-12115; BRENDA BR49417
Gene names in square brackets are Swiss-Prot proteins with that EC number.

Pathway: dinoflagellate bioluminescence (MetaCyc pathway; reactions matched in BKMS-react)